Organism: Burkholderia
Source: RegPrecise 3
Regulator type: Transcription factor
Regulation mode: repressor (activator)
Genomes: Burkholderia mallei ATCC 23344 (6 genes); Burkholderia xenovorans LB400 (6 genes); Burkholderia vietnamiensis G4 (6 genes); Burkholderia pseudomallei K96243 (6 genes); Burkholderia cepacia AMMD (6 genes); Burkholderia phymatum STM815 (6 genes); Burkholderia sp. 383 (6 genes); Burkholderia glumae BGR1 (6 genes)
Most common sites: TTGTAGTTAAACTACAA, TAGTAGAAAAACTACAT, ATGTAGTTTTTCTACTA, TTGTAGATTTTCTACAA, TTGTAGAAAATCTACAA, ATGTAGATTTTCTACAA

Regulated gene orthologs, most conserved first:
- hexR (Central carbohydrate metabolism transcription regulator HexR, RpiR family): 8 of 8 genomes (BMA2447, Bxe_A0588, Bcep1808_0627, BPSL2933, Bamb_0554, Bphy_2581, Bcep18194_A3745, bglu_1g05510)
- zwf (Glucose-6-phosphate 1-dehydrogenase (EC 1.1.1.49)): 8 of 8 genomes (BMA2130, Bxe_A3452, Bcep1808_0883, BPSL2612, Bamb_0827, Bphy_0627, Bcep18194_A4070, bglu_1g08060)
- pgl (6-phosphogluconolactonase (EC 3.1.1.31), eukaryotic type): 8 of 8 genomes (BMA2131, Bxe_A3453, Bcep1808_0882, BPSL2613, Bamb_0826, Bphy_0626, Bcep18194_A4069, bglu_1g08050)
- glk (Glucokinase (EC 2.7.1.2) / HTH-type transcriptional regulator HexR): 8 of 8 genomes (BMA2132, Bxe_A3454, Bcep1808_0881, BPSL2614, Bamb_0825, Bphy_0625, Bcep18194_A4068, bglu_1g08040)
- edd (Phosphogluconate dehydratase (EC 4.2.1.12)): 8 of 8 genomes (BMA2446, Bxe_A0589, Bcep1808_0628, BPSL2932, Bamb_0555, Bphy_2580, Bcep18194_A3746, bglu_1g05520)
- eda (2-dehydro-3-deoxyphosphogluconate aldolase (EC 4.1.2.14)): 8 of 8 genomes (BMA2445, Bxe_A0590, Bcep1808_0629, BPSL2931, Bamb_0556, Bphy_2579, Bcep18194_A3747, bglu_1g05530)

Regulog: HexR - Burkholderia
Biological process: Central carbohydrate metabolism
Effector: 2-keto-3-deoxy-6-phosphogluconate
Regulator family: RpiR
